Regulated entity: COL7A1
Type: protein
Organism: Homo sapiens
Identifier: Q02388
Protein name: Collagen alpha-1(VII) chain

Curated causal relations that act on it:
BMP1 (Bone morphogenetic protein 1) up-regulates the quantity of COL7A1 by cleavage at Ala2821 (RPLPSYAaDTAGSQL).
  Evidence (PMID 11986329; Homo sapiens, keratinocyte): We show that bone morphogenetic protein-1 (BMP-1), which exhibits procollagen C-proteinase activity, cleaves the C-terminal propeptide from human procollagen VII. The cleavage occurs at the BMP-1 consensus cleavage site SYAA/DTAG within the NC-2 domain. Proteinases of the bone morphogenetic protein-1 family convert procollagen VII to mature anchoring fibril collagen.

EGR1 (Early growth response protein 1) increases the expression of COL7A1 by transcriptional regulation (indirect).
  Evidence (PMID 21931594; Homo sapiens; Regulation): Egr-1 induced a time-dependent ECM gene expression program, with the number of ECM genes increasing >2.5-fold (from 16 to 41) between 24 and 48 h. Genes in this group include those coding for multiple collagens (COL4A1, COL4A2, COL11A1, COL7A1, COL10A1)